Automatic matches of the figure's words to Homo sapiens gene names (unchecked): PC, DAO, ELL, BCR, CYLD, EDAR, TNF, NGF, CNTF, EGF, CD4

Caption: Highlighted NF-Kappa B Signaling KEGG Pathway (hsa04040) with Enriched Genes from the LRT Analysis (Bonferroni-adjusted p < 0.05) for Influenza Vaccinated Subjects (–). Yellow-colored genes are up-regulated and blue-colored genes are down-regulated in Influenza Vaccinated Subjects.
Paper: Microarray Gene Expression Dataset Re-analysis Reveals Variability in Influenza Infection and Vaccination. Lavida R. K. Rogers, et al. Front Immunol. 2019;10:2616. PMC6854009, F5
Pathway figure: Highlighted NF-Kappa B Signaling KEGG Pathway (hsa04040) with Enriched Genes from the LRT Analysis (Bonferroni-adjusted p < 0.05) for Influenza Vaccinated Subjects (–)
